Reaction: D-glucono-1,4-lactone + H(+) + NADPH = beta-D-glucose + NADP(+)
Mass and charge balanced.
Compounds:
- D-glucono-1,4-lactone (MNXM11279; chebi:16165), C6H10O6, charge 0, SMILES O=C1O[C@H]([C@H](O)CO)[C@H](O)[C@H]1O
- H(+) (MNXM1; mnx:PROTON), H, charge 1, SMILES [H+]
- NADPH (MNXM738702; chebi:57783), C21H26N7O17P3, charge -4, SMILES NC(=O)C1=CN([C@@H]2O[C@H](COP(=O)([O-])OP(=O)([O-])OC[C@H]3O[C@@H](N4C=NC5=C4N=CN=C5N)[C@H](OP(=O)([O-])[O-])[C@@H]3O)[C@@H](O)[C@H]2O)C=CC1
- beta-D-glucose (MNXM1364060; chebi:15903), C6H12O6, charge 0, SMILES OC[C@H]1O[C@@H](O)[C@H](O)[C@@H](O)[C@@H]1O
- NADP(+) (MNXM5; chebi:58349), C21H25N7O17P3, charge -3, SMILES NC(=O)C1=CC=C[N+]([C@@H]2O[C@H](COP(=O)([O-])OP(=O)([O-])OC[C@H]3O[C@@H](N4C=NC5=C4N=CN=C5N)[C@H](OP(=O)([O-])[O-])[C@@H]3O)[C@@H](O)[C@H]2O)=C1

The same reaction in each source database:
- ModelSEED: NADP + beta-D-Glucose = NADPH + H+ + D-Glucono-1,4-lactone

Names: D-Glucose:NADP+ 1-oxidoreductase; R00301; glucose 1-dehydrogenase (NADP(+))
EC numbers: 1.1.1.119 (glucose 1-dehydrogenase (NADP(+)))
Source identifiers: ModelSEED rxn15025
MetaNetX MNXR173085
